XIN_ABA-ROP10-1_DIFF
Arabidopsis thaliana, PlantGSEA

Suppressed by ABA in rop10-1 (Table S 4 PubmedID:16258012)

Abscisic acid (ABA) is a hormone that modulates a variety of agronomically important growth and developmental processes and various stresses responses, but its signal transduction pathways remain poorly understood. ROP10, a member of ROP small GTPases in Arabidopsis (Arabidopsis thaliana), is a plasma membrane-associated protein specifically involved in negative regulation of ABA responses. To dissect the ROP10-mediated ABA signaling, we carried out transcriptome analysis using the Arabidopsis full-genome chip. Our analysis revealed a total of 262 and 125 genes that were, respectively, up- and down-regulated (2-fold cutoff) by 1 ¦ÌM ABA in wild type (Wassilewskija [Ws]); 42 up-regulated and 38 down-regulated genes have not been identified in other studies. Consistent with the nonpleiotropic phenotypes of rop10-1, only three genes were altered in rop10-1 in the absence of ABA treatment. In response to 1 ¦ÌM ABA, 341 and 127 genes were, respectively, activated and repressed in rop10-1. Interestingly, a particular subset of 21 genes that were not altered by 1 ¦ÌM ABA in Ws but only activated in rop10-1 was identified. Reverse transcription-polymerase chain reaction analysis revealed the existence of three distinct categories of ABA dose-response patterns. One novel category is characterized by their ABA unresponsiveness in Ws and activation in rop10-1 at 1 ¦ÌM but not 10 and 100 ¦ÌM of ABA. This indicates that ROP10 gates the expression of genes that are specific to low concentrations of ABA. Furthermore, almost all of these 21 genes are known to be highly induced by various biotic and abiotic stresses. Consequently, we found that rop10-1 enhanced the sensitivity of seed germination inhibition to mannitol and sodium chloride. Our results suggest that ROP10 negatively regulates ABA responses by specifically and differentially modulating the ABA sensitivity of a subset of genes including protein kinases and zinc-finger family proteins.

Authors: Liming Lai and Xijin Ge
Collection: Literature

Genes (127):
- ABCA1 (ATP-binding cassette A1)
- ACR3 (ACT domain repeat 3)
- AGP17 (arabinogalactan protein 17)
- AGP18 (arabinogalactan protein 18)
- AGP20 (arabinogalactan protein 20)
- AO (L-aspartate oxidase)
- ASPGB1 (N-terminal nucleophile aminohydrolases (Ntn hydrolases) superfamily protein)
- AT1G05240 (Peroxidase superfamily protein)
- AT1G05250 (Peroxidase superfamily protein)
- AT1G11670 (MATE efflux family protein)
- AT1G12020 (uncharacterized protein)
- AT1G14210 (Ribonuclease T2 family protein)
- AT1G19530 (DNA polymerase epsilon catalytic subunit A)
- AT1G22570 (Major facilitator superfamily protein)
- AT1G22690 (Gibberellin-regulated family protein)
- AT1G26250 (Proline-rich extensin-like family protein)
- AT1G33811 (GDSL-like Lipase/Acylhydrolase superfamily protein)
- AT1G80280 (alpha/beta-Hydrolases superfamily protein)
- AT1G80640 (Protein kinase superfamily protein)
- AT2G01900 (DNAse I-like superfamily protein)
- AT2G04795 (uncharacterized protein)
- AT2G10940 (Bifunctional inhibitor/lipid-transfer protein/seed storage 2S albumin superfamily protein)
- AT2G45180 (Bifunctional inhibitor/lipid-transfer protein/seed storage 2S albumin superfamily protein)
- AT3G01260 (Galactose mutarotase-like superfamily protein)
- AT3G06070 (uncharacterized protein)
- AT3G15630 (plant/protein)
- AT3G19850 (Phototropic-responsive NPH3 family protein)
- AT3G22210 (uncharacterized protein)
- AT3G22240 (cysteine-rich/transmembrane domain PCC1-like protein)
- AT3G23880 (F-box and associated interaction domains-containing protein)
- AT3G45160 (Putative membrane lipoprotein)
- AT3G50560 (NAD(P)-binding Rossmann-fold superfamily protein)
- AT3G54040 (PAR1 protein)
- AT3G62930 (Thioredoxin superfamily protein)
- AT4G11290 (Peroxidase superfamily protein)
- AT4G15390 (HXXXD-type acyl-transferase family protein)
- AT4G15680 (Thioredoxin superfamily protein)
- AT4G18340 (Glycosyl hydrolase superfamily protein)
- AT4G21870 (HSP20-like chaperones superfamily protein)
- AT4G22212 (defensin-like protein)
- AT4G24780 (Pectin lyase-like superfamily protein)
- AT4G25260 (Plant invertase/pectin methylesterase inhibitor superfamily protein)
- AT4G34770 (SAUR-like auxin-responsive protein family)
- AT4G38840 (SAUR-like auxin-responsive protein family)
- AT4G39675 (uncharacterized protein)
- AT5G01050 (Laccase/Diphenol oxidase family protein)
- AT5G07580 (ethylene-responsive transcription factor)
- AT5G08350 (GRAM domain-containing protein / ABA-responsive protein-like protein)
- AT5G14120 (Major facilitator superfamily protein)
- AT5G14130 (Peroxidase superfamily protein)
- AT5G19120 (Eukaryotic aspartyl protease family protein)
- AT5G19130 (GPI transamidase component family protein / Gaa1-like family protein)
- AT5G19890 (Peroxidase superfamily protein)
- AT5G20400 (2-oxoglutarate (2OG) and Fe(II)-dependent oxygenase superfamily protein)
- AT5G22580 (Stress responsive A/B Barrel Domain-containing protein)
- AT5G23340 (RNI-like superfamily protein)
- AT5G23350 (GRAM domain protein/ABA-responsive-like protein)
- AT5G38550 (Mannose-binding lectin superfamily protein)
- AT5G38930 (RmlC-like cupins superfamily protein)
- AT5G38940 (RmlC-like cupins superfamily protein)
- AT5G40450 (A-kinase anchor-like protein)
- AT5G44020 (HAD superfamily, subfamily IIIB acid phosphatase)
- AT5G44680 (DNA glycosylase superfamily protein)
- AT5G46780 (VQ motif-containing protein)
- AT5G48430 (Eukaryotic aspartyl protease family protein)
- AT5G51190 (Integrase-type DNA-binding superfamily protein)
- AT5G57170 (Tautomerase/MIF superfamily protein)
- AT5G61590 (Integrase-type DNA-binding superfamily protein)
- AT5G62340 (Plant invertase/pectin methylesterase inhibitor superfamily protein)
- ATSPS4F (Sucrose-phosphate synthase family protein)
- BXL1 (beta-xylosidase 1)
- BXL2 (beta-xylosidase 2)
- BZO2H3 (bZIP transcription factor family protein)
- CALS1 (callose synthase 1)
- CGA1 (cytokinin-responsive gata factor 1)
- CIL (CCT motif family protein)
- CRK29 (cysteine-rich RLK (RECEPTOR-like protein kinase) 29)
- CRK30 (cysteine-rich RLK (RECEPTOR-like protein kinase) 30)
- CSLA03 (cellulose synthase-like A3)
- CYP735A2 (cytochrome P450, family 735, subfamily A, polypeptide 2)
- CYP90D1 (cytochrome P450, family 90, subfamily D, polypeptide 1)
- ELIP2 (Chlorophyll A-B binding family protein)
- ERD6 (Major facilitator superfamily protein)
- EXPA1 (expansin A1)
- EXPB3 (expansin B3)
- FADA (fatty acid desaturase A)
- FLA13 (FASCICLIN-like arabinogalactan protein 13 precursor)
- FLA2 (FASCICLIN-like arabinogalactan 2)
- FLA9 (FASCICLIN-like arabinoogalactan 9)
- FRO6 (ferric reduction oxidase 6)
- FRO7 (ferric reduction oxidase 7)
- GASA6 (Gibberellin-regulated family protein)
- GLP9 (germin-like protein 9)
- GulLO5 (D-arabinono-1,4-lactone oxidase family protein)
- HB2 (hemoglobin 2)
- HSFA7A (heat shock transcription factor A7A)
- LAC8 (laccase 8)
- MDHAR (monodehydroascorbate reductase)
- MEE47 (hypothetical protein (DUF688))
- MES8 (methyl esterase 8)
- MIOX2 (myo-inositol oxygenase 2)
- MSRB6 (methionine sulfoxide reductase B6)
- NLM1 (NOD26-like major intrinsic protein 1)
- PAP29 (purple acid phosphatase 29)
- PDCB1 (plasmodesmata callose-binding protein 1)
- PDLP3 (plasmodesmata-located protein 3)
- PHI-1 (Phosphate-responsive 1 family protein)
- PME3 (pectin methylesterase 3)
- PMEPCRA (methylesterase PCR A)
- PP2-A5 (phloem protein 2 A5)
- Prx37 (Peroxidase superfamily protein)
- PSK4 (phytosulfokine 4 precursor)
- PYL4 (PYR1-like 4)
- PYL5 (Polyketide cyclase/dehydrase and lipid transport superfamily protein)
- PYR1 (Polyketide cyclase/dehydrase and lipid transport superfamily protein)
- RLP12 (receptor like protein 12)
- SBP3 (selenium-binding protein 3)
- SBT4.12 (subtilase 4.12)
- SKOR (STELAR K+ outward rectifier)
- sks5 (SKU5 similar 5)
- SWEET16 (Nodulin MtN3 family protein)
- TBL36 (TRICHOME BIREFRINGENCE-LIKE 36)
- tny (Integrase-type DNA-binding superfamily protein)
- UGT72E1 (UDP-glucosyl transferase 72E1)
- VPS22 (EAP30/Vps36 family protein)
- XTH31 (xyloglucan endo-transglycosylase-related 8)
- XTH33 (xyloglucan:xyloglucosyl transferase 33)
